calpain-2 (EC 3.4.22.53): catalytic mechanism

Calpain is an intracellular, cytostolic, calcium dependent cysteine protease containing a conserved papain-like catalytic fold. Thus, in the presence of clacium, calpain catalyses the hydrolysis of peptide bonds in proteins. Two major, heterodimeric isoforms exist, micro- and m-calpain, which differ in their concentration requirements of calcium ions for activation. Calpains are the only known mammalian enzymes that combine protease activity with dependence on calcium ion binding to EF-hands in one molecule. Calcium regulates calpain-1 activity by affecting the orientation of the two catalytic lobes (domains I and II). calcium binding occurs at multiple sites, including EF-hands and loops near the active site itself. At low calcium levels, domains I and II are locked by the regulatory domains of the proteins in an open, inhibited conformation, where the catalytic residues are too far apart to form the triad. (Cys of domain I, His and Asp of domain II). Calpain exists in animals, but not in plants, yeast or bacteria. Through proteolysis of key cellular components, calpain plays a significant physiological role and is involved in a variety of cellular functions, including nerve growth, muscle homeostasis, signal transduction and apoptosis. Calpains have been known as biomodulators since their physiological activity involves cleavage of substrates at inter-domain boundaries, hence modulating the function of these substrates rather than digesting them. Excessive activation and calcium dependent proteolysis by calpain has been implicated in neurodegenerative and demyelinating diseases including cerebral ischemia, ischemic myocardial infarction, spinal cord injury, muscular dystrophy and cataract. Calpain inhibition should help to control symptoms, hence calpains are ideal targets for pharmacological intervention. The catalytic triad is not assembled prior to calcium binding. The calcium ion induces conformational changes to bring together the domain I Cis residue and the domain II His and Asp residues. In the inactive form, the residues are too far apart to form the triad since the Cis-His ion pair cannot be formed over such a distance. Calpain is also capable of autoproteolysis.
Reference protein: Calpain-2 catalytic subunit, CAPN2 (P17655) of Homo sapiens (Human); Calpain small subunit 1, CAPNS1 (P04632) of Homo sapiens (Human)
Reaction: water (CHEBI:15377) + dipeptide zwitterion (CHEBI:90799) => L-alpha-amino acid zwitterion (CHEBI:59869) + L-alpha-amino acid zwitterion (CHEBI:59869)

Catalytic residues:
- Cys105 (Cys105 in PDB 1kfu chain L), main-N: electrostatic stabiliser
- Gln99 (Gln99 in PDB 1kfu chain L): electrostatic stabiliser
- Cys105 (Cys105 in PDB 1kfu chain L): nucleofuge, nucleophile, proton acceptor, proton donor
- His262 (His262 in PDB 1kfu chain L, CATH 3.90.70.10): proton acceptor, proton donor
- Asn286 (Asn286 in PDB 1kfu chain L, CATH 3.90.70.10): electrostatic stabiliser
- Trp288 (Trp288 in PDB 1kfu chain L, CATH 3.90.70.10): steric role

Mechanism proposal 1 (rating 3 of 3): The calpain active site contains a Cis-His-Asp catalytic triad. Upon calcium binding, conformational changes brings the Cys105 (D-I) close to His 262 and Asn 286 (D-II). The overall mechanism involves a nucleophilic cysteine thiol in a catalytic triad. Deprotonation of the Cys 105 thiol group by His 262 with a basic side chain. The thiolate ion is stabilised through the formation of an ion pair with the neighbouring, approximately coplanar imidazolium group of His 262. The ion pair is stabilised by Gln 99 and Asn 286. The Gln 99 and Cys 105 residues form an oxyanion hole, which stabilises the transition state. Asn 286 is adjacent to the catalytic His 262, and its side chain amide oxygen is bonded to the N(e2)H of His 262. This effect of this is to both stabilise the ion pair and also keep the imidazole ring of the His residue in favourable orientation. The aromatic side chain of the conserved Trp 288 of D-II has a weak interaction with His, and helps to maintain His orientation. Nucleophilic attack of the anionic cysteine S (thiolate ion) on the peptide carbonyl carbon. In this step, a fragment of the substrate is released with an amine terminus, the histidine residue in the protease is restored to its deprotonated form, and a thioester intermediate linking the new carboxy-terminus of the substrate to the cysteine thiol is formed. The thioester bond is subsequently hydrolysed to generate a carboxylic acid moiety on the remaining substrate fragment, whilst regenerating the free enzyme
Step 1. His262 deprotonates Cys105 activating it so it can nucleophilically attack the carbon of the carbonyl forming the oxyanion intermediate.
Step 2. The oxyanion initiates an elimination which results in the cleavage of the peptide bond. The N-terminal product then accepts a proton from His262 which prevents reformation of the peptide bond.
Step 3. His262 deprotonates water acrtivating it so it can attack the carbon of the thioester bond in a nucleophilic addition which produces another oxyanion intermediate.
Step 4. The oxyanion initiates another elimination which results in the cleavage of the thioester bond. The released Cys105 now accepts a proton from His262 which returns the enzyme to its native state.
Chemical components: bimolecular nucleophilic addition, overall product formed, native state of enzyme regenerated, unimolecular elimination by the conjugate base, intermediate collapse, overall reactant used, intermediate formation, proton transfer
References: The crystal structure of calcium-free human m-calpain suggests an electrostatic switch mechanism for activation by calcium (PMID:10639123); A Structural Model for the Inhibition of Calpain by Calpastatin: Crystal Structures of the Native Domain VI of Calpain and its Complexes with Calpastatin Peptide and a Small Molecule Inhibitor (PMID:12684003); doi:10.1351/pac199264081093; Crystal structure of calpain reveals the structural basis for Ca2+-dependent protease activity and a novel mode of enzyme activation (PMID:10601010); Crystal structure of calcium bound domain VI of calpain at 1.9 Å resolution and its role in enzyme assembly, regulation, and inhibitor binding (PMID:9228946); Calpain silencing by a reversible intrinsic mechanism (PMID:12665854); Catalytic-site characteristics of the porcine calpain II 80 kDa/18 kDa heterodimer revealed by selective reaction of its essential thiol group with two-hydronic-state time-dependent inhibitors: evidence for a catalytic site Cys/His interactive system and an ionizing modulatory group (PMID:8439300); Calcium-bound structure of calpain and its mechanism of inhibition by calpastatin. (PMID:19020623)
